Possible Homo sapiens genes, matched automatically to the figure's text: EGF, EGFR, HTRA1, DLL4, HEY1, HEY2, EGR1

Caption: Mechanistic studies of HTRA1 associated with the tumor microenvironment. (A) PN-1 expression is regulated through the EGF /PKC-δ/MEK/ERK/EGR1 signaling pathway to inhibit the effect of the HTRA1 protein on tumors; (B) HTRA1 promotes the transdifferentiation of normal fibroblasts to CAF by activating the bFGF/FGF2 signaling axis secreted by gastric cancer cells through activation of the NF-kB signaling pathway; (C) in vascular endothelial cells, HTRA1 affects angiogenesis through the NOTCH signaling pathway.
Paper: Progress in the Study of the Role and Mechanism of HTRA1 in Diseases Related to Vascular Abnormalities. Shina Song, et al. Int J Gen Med. 2024;17:1479-1491. PMC11034561, F3
Pathway figure: Progress in the Study of the Role and Mechanism of HTRA1 in Diseases Related to Vascular Abnormalities
